Pathway figure: Illustration of bile acid pathways in human gut microbes reconstructed for AGORA
Paper: Systematic assessment of secondary bile acid metabolism in gut microbes reveals distinct metabolic capabilities in inflammatory bowel disease. Almut Heinken, et al. Microbiome. 2019;7:75. PMC6521386, F2

Caption: Illustration of bile acid pathways in human gut microbes reconstructed for AGORA. a Deconjugation of Tauro-CA/Glyco-CA and subsequent conversion to 12-dehydro-CA, UCA, and Iso-CA. b Deconjugation of Tauro-CDCA/Glyco-CDCA and subsequent conversion to UDCA. c Conversion of CA to DCA via the bai pathway. d Conversion of CDCA to LCA via the bai pathway. e Conversion of UDCA to LCA via the bai pathway. CoA Coenzyme A. For metabolite abbreviations, see Table .
